Possible Homo sapiens genes, matched automatically to the figure's text: GNAQ, PDK1, MTOR, TRIO, RHO, AMOT

Caption: Selection of predicted downstream targets of GNAQ. GNAQ can activate PI3K leading to mTOR activation; stimulate the MAPK pathway, or activate non-canonical Hippo signaling through Rho/Rac. How GNAQ* leads to vessel instability and PWB/SWS disease progression is poorly understood. Image created using BioRender.
Paper: GNAQ mutations drive port wine birthmark-associated Sturge-Weber syndrome: A review of pathobiology, therapies, and current models. William K. Van Trigt, et al. Front Hum Neurosci. 2022;16:1006027. PMC9670321, F2
Pathway figure: GNAQ mutations drive port wine birthmark-associated Sturge-Weber syndrome: A review of pathobiology, therapies, and current models
